# Adenosine receptors
Class: G protein-coupled receptor

Members:
- A1 receptor: ADORA1 (adenosine A1 receptor)
- A2A receptor: ADORA2A (adenosine A2a receptor)
- A2B receptor: ADORA2B (adenosine A2b receptor)
- A3 receptor: ADORA3 (adenosine A3 receptor)